Target: REN
Organism: Homo sapiens
Identifier: P00797
Protein name: Renin

Regulation collected from pathway and interaction resources:
AGT (Angiotensinogen) activates REN [DIP, HINT, InnateDB, KEGG-MEDICUS, Lit-BM-17, SIGNOR; PMID 20927107, 12045255, 30563843, 32201502]
CTSB (Cathepsin B) acts on REN [HPRD, HPRD-phos; PMID 2061332, 3542996, 9928950, 1597471]
PCSK1 (Neuroendocrine convertase 1) acts on REN [HPRD, HPRD-phos; PMID 1597471, 3542996, 2061332]
Signalling regulators without a cited paper, each activates REN: EDN1, GH1, POU1F1 [Wang]
Signalling regulators without a cited paper, each inhibits REN: NPPA [Wang]
CREB1 (Cyclic AMP-responsive element-binding protein 1) induces transcription of REN [DoRothEA-A, ExTRI, GEREDB, HTRI, HTRIdb, KEGG, NTNU.Curated, RegNetwork, TRED, DoRothEA confidence A; PMID 11116131, 15857826, 22628303, 22645148, 8408633, 8645191, 8914017, 8999953, 9247737]
POU1F1 (Pituitary-specific positive transcription factor 1) induces transcription of REN [ExTRI, NTNU.Curated, TRRUST, DoRothEA confidence D; PMID 7699993, 7923608, 8420924, 8645191, 8914017, 9247737]
PPARG (Peroxisome proliferator-activated receptor gamma) activates (majority of sources) or inhibits REN [ExTRI, GEREDB, NTNU.Curated, TRRUST, DoRothEA confidence D; PMID 17785633, 18483152, 20065157, 20613959, 24288524]
NFKB1 complex induces transcription of REN [ExTRI, NTNU.Curated; PMID 14563845, 15857826, 19433777]
NFKB1+NFKB2 complex induces transcription of REN [ExTRI, NTNU.Curated; PMID 14563845, 15857826, 19433777]
NFKB1+REL complex induces transcription of REN [ExTRI, NTNU.Curated; PMID 14563845, 15857826, 19433777]
NFKB1+RELA complex induces transcription of REN [ExTRI, NTNU.Curated; PMID 14563845, 15857826, 19433777]
NFKB1+RELB complex induces transcription of REN [ExTRI, NTNU.Curated; PMID 14563845, 15857826, 19433777]
NFKB2 complex induces transcription of REN [ExTRI, NTNU.Curated; PMID 14563845, 15857826, 19433777]
NFKB2+REL complex induces transcription of REN [ExTRI, NTNU.Curated; PMID 14563845, 15857826, 19433777]
NFKB2+RELA complex induces transcription of REN [ExTRI, NTNU.Curated; PMID 14563845, 15857826, 19433777]
NFKB2+RELB complex induces transcription of REN [ExTRI, NTNU.Curated; PMID 14563845, 15857826, 19433777]
NR1H3 (Oxysterols receptor LXR-alpha) induces transcription of REN [ExTRI, NTNU.Curated; PMID 12551904, 16007255, 20118482]
NR2F2 (COUP transcription factor 2) represses transcription of REN [ExTRI, NTNU.Curated; PMID 17455195, 22278040, 22645148]
NR2F6 (Nuclear receptor subfamily 2 group F member 6) represses transcription of REN [ExTRI, GEREDB, NTNU.Curated; PMID 12690040, 21247419, 22278040]
PPARA (Peroxisome proliferator-activated receptor alpha) induces transcription of REN [ExTRI, GEREDB, NTNU.Curated; PMID 17785633, 20613959, 20647690]
REL complex induces transcription of REN [ExTRI, NTNU.Curated; PMID 14563845, 15857826, 19433777]
RELA complex induces transcription of REN [ExTRI, NTNU.Curated; PMID 14563845, 15857826, 19433777]
RELA+RELB complex induces transcription of REN [ExTRI, NTNU.Curated; PMID 14563845, 15857826, 19433777]
RELB complex induces transcription of REN [ExTRI, NTNU.Curated; PMID 14563845, 15857826, 19433777]
REL+RELA complex induces transcription of REN [ExTRI, NTNU.Curated; PMID 14563845, 15857826, 19433777]
REL+RELB complex induces transcription of REN [ExTRI, NTNU.Curated; PMID 14563845, 15857826, 19433777]
JUN (Transcription factor Jun) induces transcription of REN [ExTRI, GEREDB, TFactS, TRRD, TRRUST, DoRothEA confidence A; PMID 15238629, 9690204]
AR (Androgen receptor) regulates transcription of REN [HTRIdb; PMID 20610535]
ATF2 (Cyclic AMP-dependent transcription factor ATF-2) represses transcription of REN [ExTRI, NTNU.Curated; PMID 22628303]
ETS1 (Protein C-ets-1) induces transcription of REN [ExTRI, NTNU.Curated, RegNetwork, TFactS, TRED, DoRothEA confidence D; PMID 15792957]
HOXB9 (Homeobox protein Hox-B9) induces transcription of REN [ExTRI, NTNU.Curated; PMID 21428455]
HOXD10 (Homeobox protein Hox-D10) induces transcription of REN [ExTRI, NTNU.Curated; PMID 15792957]
NFIX (Nuclear factor 1 X-type) induces transcription of REN [ExTRI, NTNU.Curated; PMID 12591615]
NOTCH1 (Neurogenic locus notch homolog protein 1) induces transcription of REN [TFactS; PMID 15792957]
PBX1 (Pre-B-cell leukemia transcription factor 1) induces transcription of REN [ExTRI, NTNU.Curated; PMID 15792957]
PKNOX1 (Homeobox protein PKNOX1) induces transcription of REN [ExTRI, NTNU.Curated; PMID 15792957]
RBPJ (Recombining binding protein suppressor of hairless) induces transcription of REN [TFactS; PMID 15792957]
RELA (Transcription factor p65) induces transcription of REN [ExTRI, NTNU.Curated; PMID 15857826]
STAT3 (Signal transducer and activator of transcription 3) represses transcription of REN [ExTRI, GEREDB, NTNU.Curated; PMID 16959849]
TRIM28 (Transcription intermediary factor 1-beta) regulates transcription of REN [PAZAR; PMID 17542650]
WT1 (Wilms tumor protein) represses transcription of REN [ExTRI, GEREDB, SIGNOR; PMID 18496514]
Transcription factors without a cited paper, each regulates transcription of REN: ESR1 [PAZAR, RegNetwork, TRED, DoRothEA confidence A]
Cleavage at Arg66 by CTSB [HPRD; PMID 2061332, 3542996, 9928950]; PCSK1 [HPRD; PMID 1597471, 3542996]
Binding partners, no direction known: KCTD15 [HPRD, SPIKE; PMID 16169070]; PCSK5 [HPRD, SPIKE; PMID 8901832, 16713569]

Intercellular roles and location: extracellular, intracellular, receptor, secreted
SIGNOR pathways: COVID-19 Causal Network; Fibrosis; Focal segmental glomerulosclerosis; SARS-CoV FIBROSIS